Text mining of the figure suggests these Homo sapiens genes: NOS3, PRKAG1, AKT3, AKT1, PRKAB1, PRKAA1, PRKAG2, PRKAG3, PRKAA2, AKT2, PRKAB2

Caption: Model for eNOS regulation of CaMKKβ/AMPK pathway via H2O2. This figure presents a plausible if speculative model for eNOS modulation of CaMKKβ/AMPK via H2O2 in endothelial cells. The present studies have shown that H2O2 promotes the phosphorylation of AMPK in endothelial cells (); the response is blocked by the CaMKKβ inhibitor STO-609 () or by siRNA-mediated CaMKKβ knockdown (). Conversely, the NOS inhibitor L-NAME potentiates AMPK phosphorylation (), as does siRNA-mediated eNOS knockdown (); both of these effects are inhibited by CaMKKβ inhibition (). siRNA-mediated eNOS knockdown or enzyme inhibition with L-NAME leads to a marked increase in intracellular H2O2 generation (); the increase in intracellular H2O2 generation is blocked by PEG-catalase, which also suppresses the increase in AMPK phosphorylation. Since previous work have shown that eNOS modulates mitochondrial function, we propose that suppression of the eNOS-NO pathway (by siRNA or enzyme inhibition) enhances H2O2 production and thereby leads to CaMKKβ -dependent phosphorylation of AMPK. We propose that H2O2 directly or indirectly activates CaMKKβ. The phosphorylated AMPK in turn phosphorylates and activates eNOS, representing a feedback mechanism controlling this pathway.
Paper: Endothelial nitric oxide synthase negatively regulates hydrogen peroxide-stimulated AMP-activated protein kinase in endothelial cells. Benjamin Y. Jin, et al. Proc Natl Acad Sci U S A. 2009 Oct 13;106(41):17343-17348. PMC2762681, Fig. 8
Pathway figure: ENOS regulation of CaMKKB/AMPK pathway via H2O2
